Carbamoyl phosphate degradation in Staphylococcus epidermidis (strain ATCC 12228 / FDA PCI 1200)

Class: Metabolic intermediate metabolism

Sub-pathway: CO(2) and NH(3) from carbamoyl phosphate
Step 1 of 1: Carbamate kinase 1, gene arcC1 (SE_0228), UniProt Q8CTX1, EC 2.7.2.2
  hydrogencarbonate + NH4(+) + ATP = carbamoyl phosphate + ADP + H2O + H(+) [RHEA:10152]
  Location: Cytoplasm
Step 1 of 1: Carbamate kinase 2, gene arcC2 (SE_0102), UniProt Q8CU42, EC 2.7.2.2
  hydrogencarbonate + NH4(+) + ATP = carbamoyl phosphate + ADP + H2O + H(+) [RHEA:10152]
  Location: Cytoplasm
